Curated chemical-gene interactions, Comparative Toxicogenomics Database
Organism: Xenopodinae

The compound affects the localization of protein:
- TTN (PMID 15662726)

Interactions in context:
- [Ryanodine results in decreased abundance of the compound] which affects the localization of TTN protein (PMID 14745949)

Compound: Calcium (MeSH D002118)
